Stmn3 (MGI:MGI:1277137)
Organism: Mus musculus
Type: Gene Ontology causal activity model

Annotated activities:
- Stmn3 acts causally upstream of or within blastocyst hatching [mutant phenotype: PMID 27869233]
- Stmn3 has protein binding; input Syp [physical interaction: PMID 18706977]